MNXR201293: reaction in the MetaNetX namespace

Reaction: IMP + cytidine = CMP + inosine
Mass and charge balanced.
Compounds:
- IMP (MNXM1101868; chebi:58053), C10H11N4O8P, charge -2, SMILES O=C1NC=NC2=C1N=CN2[C@@H]1O[C@H](COP(=O)([O-])[O-])[C@@H](O)[C@H]1O
- cytidine (MNXM1363925; chebi:17562), C9H13N3O5, charge 0, SMILES NC1=NC(=O)N([C@@H]2O[C@H](CO)[C@@H](O)[C@H]2O)C=C1
- CMP (MNXM1103302; chebi:60377), C9H12N3O8P, charge -2, SMILES NC1=NC(=O)N([C@@H]2O[C@H](COP(=O)([O-])[O-])[C@@H](O)[C@H]2O)C=C1
- inosine (MNXM1103335; chebi:17596), C10H12N4O5, charge 0, SMILES OC[C@H]1O[C@@H](N2C=NC3=C2N=CN=C3O)[C@H](O)[C@@H]1O

The same reaction in each source database:
- Rhea 69592: inosine + CMP = cytidine + IMP
